Pathway figure: Canonical mechanism of ferroptosis
Paper: Current Progress of Ferroptosis Study in Hepatocellular Carcinoma. Xinyue Zhu, et al. Int J Biol Sci. 2024;20(9). PMC11234204, F1
Candidate Homo sapiens genes, from OCR of the figure and alias matching: TF, STEAP3, NCOA4, ACSL3, ACSL4, LPCAT3, SLC3A2, SLC7A11, SLC38A1, SLC1A5, GLS2, ALOX15, GPX4, GSR, DHODH, GCH1

Caption: Canonical mechanism of ferroptosis. Ferroptosis is a type of regulated cell death characterized by excess iron in the LIP and the lethal accumulation of lipid peroxidation products. Fe3+ is transferred into the cell by TFR1, is converted to Fe2+ in the endosome and is then released from the endosome by DMT1. Iron-containing ferritin is degraded to produce a large amount of free iron via NCOA4-mediated ferritinophagy, resulting in ferroptosis. The Fenton reaction promotes lipid peroxidation by activating lipoxygenases. Cystine is taken up by System Xc- for the synthesis of GSH, which further enhances the anti-lipid peroxidation activity of GPX4. In addition, FSP1-CoQ10 and GCH1-BH4 are two parallel GSH-independent pathways involved in the suppression of ferroptosis
